TBC1D15 (TBC1 domain family, member 15)
Signalling relations curated in SPIKE. Organism: Homo sapiens.

Interacts with: GABARAP [PMID 20562859]; PTP4A3 (Y2H) [PMID 17145710]